Pathway: dimethylallyl diphosphate biosynthesis
Organism: Porphyromonas gingivalis (strain ATCC BAA-308 / W83)

Class: Isoprenoid biosynthesis

Sub-pathway: dimethylallyl diphosphate from (2E)-4-hydroxy-3-methylbutenyl diphosphate
Step 1 of 1: 4-hydroxy-3-methylbut-2-enyl diphosphate reductase, gene ispH (PG_0604), UniProt Q7MWK6, EC 1.17.7.4
  isopentenyl diphosphate + 2 oxidized [2Fe-2S]-[ferredoxin] + H2O = (2E)-4-hydroxy-3-methylbut-2-enyl diphosphate + 2 reduced [2Fe-2S]-[ferredoxin] + 2 H(+) [RHEA:24488]
  dimethylallyl diphosphate + 2 oxidized [2Fe-2S]-[ferredoxin] + H2O = (2E)-4-hydroxy-3-methylbut-2-enyl diphosphate + 2 reduced [2Fe-2S]-[ferredoxin] + 2 H(+) [RHEA:24825]
  Cofactors: [4Fe-4S] cluster
  Evidence for the pathway: by sequence model
